Organism: Rhizobiales
Source: RegPrecise 3
Regulator type: Transcription factor
Genomes: Rhizobium leguminosarum bv. viciae 3841 (8 genes); Rhizobium etli CFN 42 (1 genes); Azorhizobium caulinodans ORS 571 (8 genes)
Most common sites: ATTGAATG-(14)-ATTGATTG, ATTGACGA-(3)-ATTGAATG, TTTGATTG-(4)-ATTGAATG, ATTGAATG-(13)-TTTGACTG, CTGGCATG-(9)-ATTGGATG, ATTGTATC-(3)-ATTGCATG

Regulated gene orthologs, most conserved first:
- COG5349 (conserved hypothetical protein in cyt c oxidase gene clusters): 2 of 3 genomes (RL1423, RHE_CH01276)
- PF02635 (probable GTP cyclohydrolase II/ATPase/Sulphur relay, DsrE/F-like protein): 2 of 3 genomes (RL0661, AZC_0073)
- COG388 (Nitrilase/cyanide hydratase and apolipoprotein N-acyltransferase (EC 3.5.5.7)): 2 of 3 genomes (RL0660, AZC_0072)
- COG2516 (Biotin synthase-related radical SAM domain protein): 2 of 3 genomes (RL0659, AZC_0071)
- COG3153 (GCN5-related N-acetyltransferase): 2 of 3 genomes (RL0658, AZC_0070)
- COG2144 (AIR synthase related protein/Selenophosphate synthetase-related): 2 of 3 genomes (RL0657, AZC_0069)
- COG438 (RfaG) (Glycosyltransferase): 2 of 3 genomes (RL0656, AZC_0068)
- AZC_0067 (NAD/NADP transhydrogenase alpha subunit): 2 of 3 genomes (RL0655, AZC_0067)
- COG2072 (TrkA) (FAD dependent oxidoreductase): 1 of 3 genomes (AZC_0066)

Regulog: YrdX - Rhizobiales
Regulator family: GntR/MocR
